Location of Gyp family Rab GAPs
Organism: Saccharomyces cerevisiae S288C
Type: Gene Ontology causal activity model
Gene products: GYP1, GYP5, GYP6, GYP7, MDR1, MSB3, MSB4

Other statements:
- GYP1 (located in cytoplasm) [direct assay: PMID 35134079]
- GYP5 (located in mating projection tip) [direct assay: PMID 35134079]
- GYP6 (located in cytoplasm) [direct assay: PMID 35134079]
- GYP7 (located in cytoplasm) [direct assay: PMID 35134079]
- MDR1 (located in mating projection tip) [direct assay: PMID 35134079]
- MSB3 (located in mating projection tip) [direct assay: PMID 35134079]
- MSB4 (located in mating projection tip) [direct assay: PMID 35134079]